# DNA base-flipping protein (atl, b0454, UniProt P0AFP2)

Organism: Escherichia coli K-12 MG1655
General function: DNA dealkylation involved in DNA repair
Specific function: Involved in DNA damage recognition. Binds DNA containing O(6)-methylguanine and larger O(6)-alkylguanine adducts, and to double-stranded DNA that contains an AP (apurinic/apyrimidinic) site (PubMed:16027108, PubMed:18084297, PubMed:19269902, PubMed:20921378). Binds to the damaged base and flips the base out of the DNA duplex into an extrahelical conformation, which allows processing by repair proteins (PubMed:18084297). Works in partnership with the nucleotide excision repair (NER) pathway to enhance the repair of the O(6)-alkylguanine adducts larger than the methyl adduct (PubMed:19269902, PubMed:20921378). Also prevents methyl-directed mismatch repair (MMR)-mediated attack of the O(6)-alkylguanine:T mispairs for the larger alkyl groups (PubMed:20921378).

## Gene Ontology
Function: catalytic activity; damaged DNA binding; DNA dealkylation involved in DNA repair; enzyme binding